L-histidine biosynthesis in Heliobacterium mobile (Heliobacillus mobilis)

Class: Amino-acid biosynthesis

Sub-pathway: L-histidine from 5-phospho-alpha-D-ribose 1-diphosphate
Step 5 of 9: Imidazole glycerol phosphate synthase subunit HisF, gene hisF, UniProt Q8GDQ6, EC 4.3.2.10
  5-[(5-phospho-1-deoxy-D-ribulos-1-ylimino)methylamino]-1-(5-phospho-beta-D-ribosyl)imidazole-4-carboxamide + L-glutamine = D-erythro-1-(imidazol-4-yl)glycerol 3-phosphate + 5-amino-1-(5-phospho-beta-D-ribosyl)imidazole-4-carboxamide + L-glutamate + H(+) [RHEA:24793]
  Location: Cytoplasm
  Evidence for the pathway: by sequence model
Step 9 of 9: Histidinol dehydrogenase, gene hisD, UniProt Q8GDP4, EC 1.1.1.23
  L-histidinol + 2 NAD(+) + H2O = L-histidine + 2 NADH + 3 H(+) [RHEA:20641]
  Cofactors: Zn(2+)
  Evidence for the pathway: by sequence model
